3-demethoxyubiquinone 3-hydroxylase (NADH)
Rhea reaction RHEA:81211

Enzyme classification: EC 1.14.13.253, 3-demethoxyubiquinone 3-hydroxylase (NADH)
Equation: a 5-methoxy-2-methyl-3-(all-trans-polyprenyl)benzoquinone + NADH + O2 = a 3-demethylubiquinone + NAD(+) + H2O
Left side:
- a 5-methoxy-2-methyl-3-(all-trans-polyprenyl)benzoquinone: POLYMER:19655; formula C8H8O3(C5H8)n, charge (0)(0)n; polymer of CHEBI:231829
- NADH [NADH(2−)]: CHEBI:57945; formula C21H27N7O14P2, charge -2; SMILES NC(=O)C1=CN([C@@H]2O[C@H](COP(=O)([O-])OP(=O)([O-])OC[C@H]3O[C@@H](n4cnc5c(N)ncnc54)[C@H](O)[C@@H]3O)[C@@H](O)[C@H]2O)C=CC1
- O2 [dioxygen]: CHEBI:15379; formula O2, charge 0; SMILES O=O
Right side:
- a 3-demethylubiquinone: POLYMER:19654; formula C8H7O4(C5H8)n, charge (-1)(0)n; polymer of CHEBI:231825
- NAD(+) [NAD(1−)]: CHEBI:57540; formula C21H26N7O14P2, charge -1; SMILES NC(=O)c1ccc[n+]([C@@H]2O[C@H](COP(=O)([O-])OP(=O)([O-])OC[C@H]3O[C@@H](n4cnc5c(N)ncnc54)[C@H](O)[C@@H]3O)[C@@H](O)[C@H]2O)c1
- H2O [water]: CHEBI:15377; formula H2O, charge 0; SMILES O
Status: approved, chemically balanced.
Gene Ontology function: GO:0160224 3-demethoxyubiquinone 3-hydroxylase (NADH) activity
Cross-references: MetaCyc RXN-24910; KEGG R13408
General form of 3 reaction(s):
- 2-methoxy-5-methyl-6-all-trans-hexaprenyl-1,4-benzoquinone + NADH + O2 = 3-demethylubiquinone-6 + NAD(+) + H2O (RHEA:82851)
- 2-methoxy-5-methyl-6-all-trans-nonaprenyl-1,4-benzoquinone + NADH + O2 = 3-demethylubiquinone-9 + NAD(+) + H2O (RHEA:82855)
- 2-methoxy-5-methyl-6-all-trans-decaprenyl-1,4-benzoquinone + NADH + O2 = 3-demethylubiquinone-10 + NAD(+) + H2O (RHEA:82859)

Enzymes curated in Swiss-Prot (8 proteins, 8 organisms):
- Homo sapiens (Human): COQ7, NADPH-dependent 3-demethoxyubiquinone 3-hydroxylase, mitochondrial (Q99807; physiological direction left-to-right; experimental; PMID:23445365, PMID:28409910, PMID:38425362)
- Mus musculus (Mouse): Coq7, NADPH-dependent 3-demethoxyubiquinone 3-hydroxylase, mitochondrial (P97478; physiological direction left-to-right; experimental; PMID:20923139)
- Bos taurus (Bovine): COQ7, NADPH-dependent 3-demethoxyubiquinone 3-hydroxylase, mitochondrial (Q2TBW2; physiological direction left-to-right; by sequence model)
- Caenorhabditis elegans: clk-1, NADPH-dependent 3-demethoxyubiquinone 3-hydroxylase, mitochondrial (P48376; physiological direction left-to-right; by sequence model)
- Dictyostelium discoideum (Social amoeba): coq7, NADPH-dependent 3-demethoxyubiquinone 3-hydroxylase, mitochondrial (Q54VB3; physiological direction left-to-right; by sequence model)
- Rattus norvegicus (Rat): Coq7, NADPH-dependent 3-demethoxyubiquinone 3-hydroxylase, mitochondrial (Q63619; physiological direction left-to-right; by sequence model)
- Saccharomyces cerevisiae (strain ATCC 204508 / S288c) (Baker's yeast): CAT5, 5-demethoxyubiquinone hydroxylase, mitochondrial (P41735; physiological direction left-to-right; by sequence model)
- Schizosaccharomyces pombe (strain 972 / ATCC 24843) (Fission yeast): coq7, 5-demethoxyubiquinone hydroxylase, mitochondrial (O74826; physiological direction left-to-right; by sequence model)

Literature: PMID:38425362
